UDP-glucuronosyltransferase 1-3 (gene UGT1A3, UniProt P35503, HMDBP00486, locus 2q37); also called UDP-glucuronosyltransferase 1-C, UDP-glucuronosyltransferase 1A3, UDPGT 1-3, UGT-1C, UGT1*3, UGT1-03, UGT1.3, UGT1C

Organism: Homo sapiens
Type: enzyme
EC: 2.4.1.17
Location: Endoplasmic reticulum membrane; Microsome; Single-pass membrane protein (Potential)
General function: Involved in transferase activity, transferring hexosyl groups
Specific function: UDPGT is of major importance in the conjugation and subsequent elimination of potentially toxic xenobiotics and endogenous compounds.
Domains: UDPGT (PF00201)

Reactions
Uridine diphosphate glucuronic acid + acceptor = Uridine 5'-diphosphate + acceptor beta-D-glucuronoside (experimental data)
reaction R01383 (experimental data)
reaction R02358 (experimental data)
reaction R02389 (experimental data)
reaction R02478 (experimental data)
reaction R02502 (experimental data)
reaction R02902 (experimental data)
reaction R03091 (experimental data)
reaction R04352 (experimental data)
reaction R04353 (experimental data)
reaction R04354 (experimental data)
reaction R04683 (experimental data)
reaction R07106 (experimental data)
reaction R08259 (experimental data)
reaction R08261 (experimental data)
reaction R08262 (experimental data)
reaction R08263 (experimental data)
reaction R08615 (experimental data)
4-(Methylnitrosamino)-1-(3-pyridyl)-1-butanol + Uridine diphosphate glucuronic acid = 4-(Methylnitrosamino)-1-(3-pyridyl)-1-butanol glucuronide + Uridine 5'-diphosphate (experimental data; R09426)
reaction R09427 (experimental data)
Uridine diphosphate glucuronic acid + Acceptor = Uridine 5'-diphosphate + Acceptor beta-D-glucuronoside (experimental data; R09428)

Pathways
Ascorbate and aldarate metabolism (map00053); Chemical carcinogenesis - DNA adducts (map05204); Drug metabolism - cytochrome P450 (map00982); Drug metabolism - other enzymes (map00983); Ibuprofen Action Pathway (SMP00086); Ibuprofen Metabolism Pathway (SMP00590); Metabolism of xenobiotics by cytochrome P450 (map00980); Morphine Action Pathway (SMP00406); Morphine Metabolism Pathway (SMP00622); Pentose and glucuronate interconversions (map00040); Porphyrin and chlorophyll metabolism (map00860); Retinol metabolism (map00830); Starch and sucrose metabolism (map00500); Steroid hormone biosynthesis (map00140); Valproic Acid Metabolism Pathway (SMP00635)

Associated metabolites
Nicotine glucuronide (PMID 14570768); 2-Methoxyestrone 3-glucuronide; Estrone glucuronide; 17-beta-Estradiol-3-glucuronide; 17-beta-Estradiol glucuronide; Pregnanediol 3-O-glucuronide; 17-alpha-Estradiol-3-glucuronide; Ethyl glucuronide (PMID 16139098); Ketoprofen glucuronide (PMID 15843492); Estriol-3-glucuronide; Retinyl beta-glucuronide (PMID 8600986); Ibuprofen glucuronide (PMID 15843492); 3-alpha,20-alpha-Dihydroxy-5-beta-pregnane 3-glucuronide; Estriol 3-sulfate 16-glucuronide; 11-Hydroxyprogesterone 11-glucuronide; 2-Methoxyestrone; Androsterone; Bilirubin; Estrone; Estradiol; Estriol; Testosterone; Uridine 5'-diphosphate; 2-Methoxyestradiol; Etiocholanolone; 3-Methoxy-4-hydroxyphenylglycol glucuronide; Valproic acid glucuronide; Uridine diphosphate glucuronic acid; Cotinine glucuronide; trans-3-Hydroxycotinine glucuronide; all-trans-Retinoic acid; Isovalerylglucuronide; Lithocholate 3-O-glucuronide; Cholic acid glucuronide; Glycochenodeoxycholic acid 3-glucuronide; Deoxycholic acid 3-glucuronide; Androsterone glucuronide; Testosterone sulfate; Retinoyl b-glucuronide; Testosterone glucuronide; Bilirubin diglucuronide; Etiocholanolone glucuronide; Codeine; 5-alpha-Dihydrotestosterone glucuronide; 2-Methoxy-estradiol-17b 3-glucuronide; Estriol-16-Glucuronide; 1-Salicylate glucuronide; 4-Hydroxyandrostenedione glucuronide; Indoxyl glucuronide; Cortolone-3-glucuronide; 3,17-Androstanediol glucuronide; Phenethylamine glucuronide; Benzoyl glucuronide (Benzoic acid); Thyroxine glucuronide; Dehydroisoandrosterone 3-glucuronide; Tyramine glucuronide; Dopamine glucuronide; Cholesterol glucuronide; Palmitoyl glucuronide; Bilirubin glucuronide; Estriol-17-glucuronide; Epinephrine glucuronide; 6-Dehydrotestosterone glucuronide; 11-Oxo-androsterone glucuronide; 3-alpha-Androstanediol glucuronide; Dextrorphan O-glucuronide; 25-Hydroxyvitamin D2-25-glucuronide; Vitamin D2 3-glucuronide; Aldosterone 18-glucuronide; Triiodothyronine glucuronide; Octanoylglucuronide; Dehydroepiandrosterone 3-glucuronide; 2-Phenylethanol glucuronide; 11-beta-Hydroxyandrosterone-3-glucuronide; 15-Hydroxynorandrostene-3,17-dione glucuronide; Cholestane-3,7,12,25-tetrol-3-glucuronide; Tetrahydroaldosterone-3-glucuronide; 17-Hydroxyandrostane-3-glucuronide; 25-Hydroxyvitamin D2 25-(beta-glucuronide); (23S)-23,25-dihdroxy-24-oxovitamine D3 23-(beta-glucuronide); 6-Hydroxy-5-methoxyindole glucuronide; 5-Hydroxy-6-methoxyindole glucuronide; 3-alpha-hydroxy-5-alpha-androstane-17-one 3-D-glucuronide; Morphine (PMID 9616184); Cyproheptadine (PMID 9616184); Lamotrigine (PMID 19387891); E-3179 (PMID 19515014); Flurbiprofen (PMID 19515014); O-Deethylated candesartan (PMID 19515014); Ezetimibe (PMID 21368751, 15871634); SR 49498 (PMID 19515014); Mitiglinide (PMID 19515014); 2,2,2-Trichloroethanol; Trichloroethanol glucuronide; SN-38; SN38 glucuronide; Codeine-6-glucuronide; Morphine-3-glucuronide; Morphine-6-glucuronide; Water; D-Glucuronic acid; 4-(Methylnitrosamino)-1-(3-pyridyl)-1-butanol; 4-(Methylnitrosamino)-1-(3-pyridyl)-1-butanol glucuronide; NNAL-N-glucuronide; Bile acid

Gene Ontology
Biological process: xenobiotic glucuronidation; flavonoid glucuronidation; retinoic acid metabolic process
Cellular component: integral to membrane; endoplasmic reticulum membrane
Function: transferase activity; catalytic activity; transferase activity, transferring glycosyl groups; transferase activity, transferring hexosyl groups
Molecular function: retinoic acid binding; enzyme binding; glucuronosyltransferase activity
Process: metabolic process

References
PMID 19159218, PMID 1339448, PMID 11434514, PMID 19204906